Organism: Homo sapiens

Regulation collected from pathway and interaction resources:
- BIRC6+RPS27A complex activates [this gene product] [SIGNOR; PMID 34199813]
- BIRC6+UBA52 complex activates [this gene product] [SIGNOR; PMID 34199813]
- BIRC6+UBB complex activates [this gene product] [SIGNOR; PMID 34199813]
- BIRC6+UBC complex activates [this gene product] [SIGNOR; PMID 34199813]
- RPS27A+UBE2A complex activates [this gene product] [SIGNOR; PMID 34199813]
- RPS27A+UBE2B complex activates [this gene product] [SIGNOR; PMID 34199813]
- RPS27A+UBE2C complex activates [this gene product] [SIGNOR; PMID 34199813]
- RPS27A+UBE2D1 complex activates [this gene product] [SIGNOR; PMID 34199813]
- RPS27A+UBE2D2 complex activates [this gene product] [SIGNOR; PMID 34199813]
- RPS27A+UBE2D3 complex activates [this gene product] [SIGNOR; PMID 34199813]
- RPS27A+UBE2D4 complex activates [this gene product] [SIGNOR; PMID 34199813]
- RPS27A+UBE2E1 complex activates [this gene product] [SIGNOR; PMID 34199813]
- RPS27A+UBE2E2 complex activates [this gene product] [SIGNOR; PMID 34199813]
- RPS27A+UBE2E3 complex activates [this gene product] [SIGNOR; PMID 34199813]
- RPS27A+UBE2G1 complex activates [this gene product] [SIGNOR; PMID 34199813]
- RPS27A+UBE2G2 complex activates [this gene product] [SIGNOR; PMID 34199813]
- RPS27A+UBE2H complex activates [this gene product] [SIGNOR; PMID 34199813]
- RPS27A+UBE2I complex activates [this gene product] [SIGNOR; PMID 34199813]
- RPS27A+UBE2J1 complex activates [this gene product] [SIGNOR; PMID 34199813]
- RPS27A+UBE2J2 complex activates [this gene product] [SIGNOR; PMID 34199813]
- RPS27A+UBE2K complex activates [this gene product] [SIGNOR; PMID 34199813]
- RPS27A+UBE2L3 complex activates [this gene product] [SIGNOR; PMID 34199813]
- RPS27A+UBE2L5 complex activates [this gene product] [SIGNOR; PMID 34199813]
- RPS27A+UBE2L6 complex activates [this gene product] [SIGNOR; PMID 34199813]
- RPS27A+UBE2M complex activates [this gene product] [SIGNOR; PMID 34199813]
- RPS27A+UBE2N complex activates [this gene product] [SIGNOR; PMID 34199813]
- RPS27A+UBE2NL complex activates [this gene product] [SIGNOR; PMID 34199813]
- RPS27A+UBE2Q1 complex activates [this gene product] [SIGNOR; PMID 34199813]
- RPS27A+UBE2Q2 complex activates [this gene product] [SIGNOR; PMID 34199813]
- RPS27A+UBE2R2 complex activates [this gene product] [SIGNOR; PMID 34199813]
- RPS27A+UBE2S complex activates [this gene product] [SIGNOR; PMID 34199813]
- RPS27A+UBE2T complex activates [this gene product] [SIGNOR; PMID 34199813]
- RPS27A+UBE2U complex activates [this gene product] [SIGNOR; PMID 34199813]
- RPS27A+UBE2V1 complex activates [this gene product] [SIGNOR; PMID 34199813]
- RPS27A+UBE2V2 complex activates [this gene product] [SIGNOR; PMID 34199813]
- RPS27A+UBE2W complex activates [this gene product] [SIGNOR; PMID 34199813]
- RPS27A+UBE2Z complex activates [this gene product] [SIGNOR; PMID 34199813]
- UBA52+UBE2A complex activates [this gene product] [SIGNOR; PMID 34199813]
- UBA52+UBE2B complex activates [this gene product] [SIGNOR; PMID 34199813]
- UBA52+UBE2C complex activates [this gene product] [SIGNOR; PMID 34199813]
- UBA52+UBE2D1 complex activates [this gene product] [SIGNOR; PMID 34199813]
- UBA52+UBE2D2 complex activates [this gene product] [SIGNOR; PMID 34199813]
- UBA52+UBE2D3 complex activates [this gene product] [SIGNOR; PMID 34199813]
- UBA52+UBE2D4 complex activates [this gene product] [SIGNOR; PMID 34199813]
- UBA52+UBE2E1 complex activates [this gene product] [SIGNOR; PMID 34199813]
- UBA52+UBE2E2 complex activates [this gene product] [SIGNOR; PMID 34199813]
- UBA52+UBE2E3 complex activates [this gene product] [SIGNOR; PMID 34199813]
- UBA52+UBE2G1 complex activates [this gene product] [SIGNOR; PMID 34199813]
- UBA52+UBE2G2 complex activates [this gene product] [SIGNOR; PMID 34199813]
- UBA52+UBE2H complex activates [this gene product] [SIGNOR; PMID 34199813]
- UBA52+UBE2I complex activates [this gene product] [SIGNOR; PMID 34199813]
- UBA52+UBE2J1 complex activates [this gene product] [SIGNOR; PMID 34199813]
- UBA52+UBE2J2 complex activates [this gene product] [SIGNOR; PMID 34199813]
- UBA52+UBE2K complex activates [this gene product] [SIGNOR; PMID 34199813]
- UBA52+UBE2L3 complex activates [this gene product] [SIGNOR; PMID 34199813]
- UBA52+UBE2L5 complex activates [this gene product] [SIGNOR; PMID 34199813]
- UBA52+UBE2L6 complex activates [this gene product] [SIGNOR; PMID 34199813]
- UBA52+UBE2M complex activates [this gene product] [SIGNOR; PMID 34199813]
- UBA52+UBE2N complex activates [this gene product] [SIGNOR; PMID 34199813]
- UBA52+UBE2NL complex activates [this gene product] [SIGNOR; PMID 34199813]
- UBA52+UBE2Q1 complex activates [this gene product] [SIGNOR; PMID 34199813]
- UBA52+UBE2Q2 complex activates [this gene product] [SIGNOR; PMID 34199813]
- UBA52+UBE2R2 complex activates [this gene product] [SIGNOR; PMID 34199813]
- UBA52+UBE2S complex activates [this gene product] [SIGNOR; PMID 34199813]
- UBA52+UBE2T complex activates [this gene product] [SIGNOR; PMID 34199813]
- UBA52+UBE2U complex activates [this gene product] [SIGNOR; PMID 34199813]
- UBA52+UBE2V1 complex activates [this gene product] [SIGNOR; PMID 34199813]
- UBA52+UBE2V2 complex activates [this gene product] [SIGNOR; PMID 34199813]
- UBA52+UBE2W complex activates [this gene product] [SIGNOR; PMID 34199813]
- UBA52+UBE2Z complex activates [this gene product] [SIGNOR; PMID 34199813]
- UBB+UBE2A complex activates [this gene product] [SIGNOR; PMID 34199813]
- UBB+UBE2B complex activates [this gene product] [SIGNOR; PMID 34199813]
- UBB+UBE2C complex activates [this gene product] [SIGNOR; PMID 34199813]
- UBB+UBE2D1 complex activates [this gene product] [SIGNOR; PMID 34199813]
- UBB+UBE2D2 complex activates [this gene product] [SIGNOR; PMID 34199813]
- UBB+UBE2D3 complex activates [this gene product] [SIGNOR; PMID 34199813]
- UBB+UBE2D4 complex activates [this gene product] [SIGNOR; PMID 34199813]
- UBB+UBE2E1 complex activates [this gene product] [SIGNOR; PMID 34199813]
- UBB+UBE2E2 complex activates [this gene product] [SIGNOR; PMID 34199813]
- UBB+UBE2E3 complex activates [this gene product] [SIGNOR; PMID 34199813]
- UBB+UBE2G1 complex activates [this gene product] [SIGNOR; PMID 34199813]
- UBB+UBE2G2 complex activates [this gene product] [SIGNOR; PMID 34199813]
- UBB+UBE2H complex activates [this gene product] [SIGNOR; PMID 34199813]
- UBB+UBE2I complex activates [this gene product] [SIGNOR; PMID 34199813]
- UBB+UBE2J1 complex activates [this gene product] [SIGNOR; PMID 34199813]
- UBB+UBE2J2 complex activates [this gene product] [SIGNOR; PMID 34199813]
- UBB+UBE2K complex activates [this gene product] [SIGNOR; PMID 34199813]
- UBB+UBE2L3 complex activates [this gene product] [SIGNOR; PMID 34199813]
- UBB+UBE2L5 complex activates [this gene product] [SIGNOR; PMID 34199813]
- UBB+UBE2L6 complex activates [this gene product] [SIGNOR; PMID 34199813]
- UBB+UBE2M complex activates [this gene product] [SIGNOR; PMID 34199813]
- UBB+UBE2N complex activates [this gene product] [SIGNOR; PMID 34199813]
- UBB+UBE2NL complex activates [this gene product] [SIGNOR; PMID 34199813]
- UBB+UBE2Q1 complex activates [this gene product] [SIGNOR; PMID 34199813]
- UBB+UBE2Q2 complex activates [this gene product] [SIGNOR; PMID 34199813]
- UBB+UBE2R2 complex activates [this gene product] [SIGNOR; PMID 34199813]
- UBB+UBE2S complex activates [this gene product] [SIGNOR; PMID 34199813]
- UBB+UBE2T complex activates [this gene product] [SIGNOR; PMID 34199813]
- UBB+UBE2U complex activates [this gene product] [SIGNOR; PMID 34199813]
- UBB+UBE2V1 complex activates [this gene product] [SIGNOR; PMID 34199813]
- UBB+UBE2V2 complex activates [this gene product] [SIGNOR; PMID 34199813]
- UBB+UBE2W complex activates [this gene product] [SIGNOR; PMID 34199813]
- UBB+UBE2Z complex activates [this gene product] [SIGNOR; PMID 34199813]
- UBC+UBE2A complex activates [this gene product] [SIGNOR; PMID 34199813]
- UBC+UBE2B complex activates [this gene product] [SIGNOR; PMID 34199813]
- UBC+UBE2C complex activates [this gene product] [SIGNOR; PMID 34199813]
- UBC+UBE2D1 complex activates [this gene product] [SIGNOR; PMID 34199813]
- UBC+UBE2D2 complex activates [this gene product] [SIGNOR; PMID 34199813]
- UBC+UBE2D3 complex activates [this gene product] [SIGNOR; PMID 34199813]
- UBC+UBE2D4 complex activates [this gene product] [SIGNOR; PMID 34199813]
- UBC+UBE2E1 complex activates [this gene product] [SIGNOR; PMID 34199813]
- UBC+UBE2E2 complex activates [this gene product] [SIGNOR; PMID 34199813]
- UBC+UBE2E3 complex activates [this gene product] [SIGNOR; PMID 34199813]
- UBC+UBE2G1 complex activates [this gene product] [SIGNOR; PMID 34199813]
- UBC+UBE2G2 complex activates [this gene product] [SIGNOR; PMID 34199813]
- UBC+UBE2H complex activates [this gene product] [SIGNOR; PMID 34199813]
- UBC+UBE2I complex activates [this gene product] [SIGNOR; PMID 34199813]
- UBC+UBE2J1 complex activates [this gene product] [SIGNOR; PMID 34199813]
- UBC+UBE2J2 complex activates [this gene product] [SIGNOR; PMID 34199813]
- UBC+UBE2K complex activates [this gene product] [SIGNOR; PMID 34199813]
- UBC+UBE2L3 complex activates [this gene product] [SIGNOR; PMID 34199813]
- UBC+UBE2L5 complex activates [this gene product] [SIGNOR; PMID 34199813]
- UBC+UBE2L6 complex activates [this gene product] [SIGNOR; PMID 34199813]
- UBC+UBE2M complex activates [this gene product] [SIGNOR; PMID 34199813]
- UBC+UBE2N complex activates [this gene product] [SIGNOR; PMID 34199813]
- UBC+UBE2NL complex activates [this gene product] [SIGNOR; PMID 34199813]
- UBC+UBE2Q1 complex activates [this gene product] [SIGNOR; PMID 34199813]
- UBC+UBE2Q2 complex activates [this gene product] [SIGNOR; PMID 34199813]
- UBC+UBE2R2 complex activates [this gene product] [SIGNOR; PMID 34199813]
- UBC+UBE2S complex activates [this gene product] [SIGNOR; PMID 34199813]
- UBC+UBE2T complex activates [this gene product] [SIGNOR; PMID 34199813]
- UBC+UBE2U complex activates [this gene product] [SIGNOR; PMID 34199813]
- UBC+UBE2V1 complex activates [this gene product] [SIGNOR; PMID 34199813]
- UBC+UBE2V2 complex activates [this gene product] [SIGNOR; PMID 34199813]
- UBC+UBE2W complex activates [this gene product] [SIGNOR; PMID 34199813]
- UBC+UBE2Z complex activates [this gene product] [SIGNOR; PMID 34199813]
- Signalling regulators without a cited paper, each activates [this gene product]: IFNA1 [Wang]
- FOXP3 (Forkhead box protein P3) regulates transcription of [this gene product] [HTRIdb; PMID 20554955]
- Binding partners, no direction known: UBE2D1 [HINT, HuRI, InnateDB, Lit-BM-17; PMID 17990982, 21571784, 27411375, 17460044, 19549727]; UBE2D2 [HINT, InnateDB; PMID 37541247, 17460044]; UBE2D3 [InnateDB, Lit-BM-17; PMID 17460044, 17719635, 19549727]; UBE2E2 [HINT, IntAct; PMID 17460044, 19549727]; UBE2L6 [HINT, HuRI, InnateDB; PMID 17460044]

Intercellular roles and location: intracellular

Target: RNF125
Identifier: Q96EQ8
Protein name: E3 ubiquitin-protein ligase RNF125